Organism: Homo sapiens
Source: DisGeNet, disease

Members (2):
1. FLI1, KIT

Category: Ewings sarcoma-primitive neuroectodermal tumor (PNET)